(GlcNAc)1 (GlcNAc1N)1 (Man)3
KEGG glycan G05952

Properties:
- Mass: 909.8
- Composition: (GlcNAc)1 (GlcNAc1N)1 (Man)3
